R 56865
Rattus norvegicus, Comparative Toxicogenomics Database, MeSH C054551

Effects on cell and tissue processes:
- R 56865 results in decreased regulation of heart rate, in Heart Atria (PMID 16368090)
